# Fnta, farnesyltransferase, CAAX box, alpha (Rattus norvegicus)

Lipid-related gene in the LIPID MAPS Proteome Database (LMP012498). Gene ID 25318. UniProt Q04631.

Synonyms: PFAS;
Alternate names: protein farnesyltransferase/geranylgeranyltransferase type-1 subunit alpha; FTase-alpha; GGTase-I-alpha; Farnesyltransferase, subunit alpha; CAAX farnesyltransferase subunit alpha; ras proteins prenyltransferase subunit alpha; type I protein geranyl-geranyltransferase subunit alpha;
Map Location: 16q12.4
EC Number: 2.5.1.58
Summary: subunit of the heterodimeric p21ras protein farnesyltransferase that attaches farnesyl residues to a cysteine at the fourth position from the C-terminus; may function as farnesyl pyrophosphate carrier [RGD, Feb 2006]
Catalytic Activity: Farnesyl diphosphate + protein-cysteine = S- farnesyl protein + diphosphate.
Catalytic Activity: Geranylgeranyl diphosphate + protein-cysteine = S-geranylgeranyl-protein + diphosphate.
Enzyme Regulation: Activated by the AGRIN-induced phosphorylation which is mediated by MUSK
Function: Essential subunit of both the farnesyltransferase and the geranylgeranyltransferase complex. Contributes to the transfer of a farnesyl or geranylgeranyl moiety from farnesyl or geranylgeranyl diphosphate to a cysteine at the fourth position from the C-terminus of several proteins having the C-terminal sequence Cys-aliphatic-aliphatic-X. May positively regulate neuromuscular junction development downstream of MUSK via its function in RAC1 prenylation and activation. {ECO:0000269 PubMed:14609943, ECO:0000269 PubMed:18844669, ECO:0000269 PubMed:19219049, ECO:0000269 PubMed:22963166}.
Ptm: Phosphorylated. Phosphorylation is mediated by MUSK upon AGRIN stimulation and results in the activation of FNTA (By similarity)
Similarity: Belongs to the protein prenyltransferase subunit alpha family
Similarity: Contains 5 PFTA repeats. {ECO:0000255 PROSITE- ProRule:PRU00488}.
Subunit: Interacts with MUSK; the interaction is direct and mediates AGRIN-induced phosphorylation of FNTA (By similarity). Heterodimer of FNTA and FNTB (farnesyltransferase). Heterodimer of FNTA and PGGT1B (geranylgeranyltransferase). {ECO:0000250, ECO:0000269 PubMed:10377218, ECO:0000269 PubMed:10673434, ECO:0000269 PubMed:11687658, ECO:0000269 PubMed:12374986, ECO:0000269 PubMed:12657282, ECO:0000269 PubMed:12667062, ECO:0000269 PubMed:14609943, ECO:0000269 PubMed:15170324, ECO:0000269 PubMed:15451670, ECO:0000269 PubMed:18844669, ECO:0000269 PubMed:19219049, ECO:0000269 PubMed:22963166, ECO:0000269 PubMed:9065406, ECO:0000269 PubMed:9609683, ECO:0000269 PubMed:9657673, ECO:0000269 PubMed:9843427}.
KEGG pathways: Terpenoid backbone biosynthesis
Reactome pathways: Apoptosis; Apoptotic cleavage of cellular proteins; Apoptotic execution phase; Disease; Diseases associated with visual transduction; Inactivation, recovery and regulation of the phototransduction cascade; Signal Transduction; The phototransduction cascade; Visual phototransduction
GO function: CAAX-protein geranylgeranyltransferase activity (IEA); protein farnesyltransferase activity (IDA); protein geranylgeranyltransferase activity (ISS)
GO process: negative regulation of apoptotic process (IMP); negative regulation of nitric-oxide synthase biosynthetic process (IMP); positive regulation of cell cycle (IMP); positive regulation of cell proliferation (IMP); positive regulation of nitric-oxide synthase biosynthetic process (IMP); protein farnesylation (ISS); protein geranylgeranylation (ISS); response to cytokine (IMP); response to inorganic substance (IMP); response to organic cyclic compound (IMP)
GO component: CAAX-protein geranylgeranyltransferase complex (IDA); cytoplasm (IDA); protein farnesyltransferase complex (ISS)
Domains: Protein prenyltransferase, alpha subunit